Possible Homo sapiens genes, matched automatically to the figure's text: ACE2, IRF3, GAL

Caption: Infection mechanism and spectrum prediction(A) The virus-host interaction network. Nodes represent proteins, viruses, and hosts; edges represent relationships (i.e., PPI, infection, protein-homolog similarity, and organism-protein belonging). The color of a node indicates its organism. The thickness of a protein-homolog similarity edge indicates its level of similarity. For the full network, refer to the viral entry graph (), interferon signaling pathway graph (), and infection graph ().(B) IMSP learns a representation for each potential edge, which contains a structural embedding and a content embedding. The structural embedding captures the local structural features of an edge. The content embedding captures the attributes that reveal biological aspects of an edge. The representation of each edge is derived by concatenating its structural and content embeddings, where S stands for a structural embedding element and C stands for a content embedding element. A Multi-layer Perceptron (MLP) is trained to take the edge representations as input and reports negative (non-connected) edges whose corresponding edge representations are classified as infection or PPI. Note that no-interaction is also a potential class for the classification task. See for calculation of the structural and content embeddings.(C) Exemplar predicted edges are highlighted and colored accordingly to their types. Existing edges are dimmed.
Paper: Network-based virus-host interaction prediction with application to SARS-CoV-2. Hangyu Du, et al. Patterns (N Y). 2021 May 14;2(5):100242. PMC8006187, F1
Pathway figure: Network-based virus-host interaction prediction with application to SARS-CoV-2
